A drug group

## Class
- Neuropsychiatric agent

The drug group described above: Antianxiety, carbamate derivatives
KEGG drug group DG02007

## Members
- D00376  Meprobamate (JAN/USP/INN)  <US>
- D07317  Emylcamate (INN)
- D01807  Mebutamate (JAN/USAN)
